Text mining of the figure suggests these Homo sapiens genes: PAM, TARP, BDNF, EEF2, EEF2K, TRIO, RHOA, MTOR

Caption: Within the dendritic spine, AMPA receptors (AMPARs) govern fast synaptic transmission in response to glutamatergic signalling. Glutamate binds to, and activates, AMPARs in response to synaptic activity. The resulting influx of sodium and potassium ions through the open channel results in depolarization. NMDA receptor (NMDAR) activation occurs in response to glycine and glutamate binding concurrently with depolarization. In addition, depolarization results in the opening of voltage-gated calcium channels (VGCCs; including L-type, Cav1.2/1.3-containing channels). Depolarization and VGCC activation result in brain-derived neurotrophic factor (BDNF) exocytosis. Calcium influx activates calcium/calmodulin-dependent kinase type II (CAMKII), resulting in activation of GTPase signalling by phosphorylation of kalirin and/ or triple functional domain protein (TRIO). These guanine nucleotide exchange factors regulate RAS-related C3 botulinum toxin substrate 1 (RAC)/transforming protein RhoA (RHOA) to alter cytoskeletal dynamics. GTPase activation can either increase (RAC pathway) or decrease (RHOA pathway) actin polymerization through serine/threonine protein kinase PAK (PAK) or Rho-associated protein kinase (ROCK) pathways to promote spine growth or retraction, respectively,. In addition, calcium results in the activation of eukaryotic elongation factor 2 kinase (eEF2K), phosphorylation of elongation factor 2 (EF2) at Thr56 (REF. ) and inhibition of BDNF translation at ribosomes. BDNF release results in the activation of the BDNF/NT3 growth factor receptor (TRKB; also known as NTRK2) and induction of the RAS pathway through growth factor receptor-bound protein 2 (GRB2) and son of sevenless homologue 1 (SOS1; not shown), which in turn activates the phosphatidylinositol 3-kinase (PI3K) and MEK (MAPK/ERK kinase) and/ or extracellular-signal-regulated kinase (ERK) pathways, contributing to long-term potentiation via AMPAR trafficking and membrane insertion within the spine. Many regulatory compounds targeting key synaptic signalling proteins have been isolated (indicated in the pink boxes). These, or other related small molecules, may have utility in neuropsychiatric disorders by regulating synaptic function and spine dynamics. CCBs, calcium channel blockers; FTIs, farnesyl transferase inhibitors; mTOR, mammalian target of rapamycin; PAM, positive allosteric modulator; TARP, transmembrane AMPAR regulator protein. TRIPα, TRIO inhibitory aptamer; Question mark indicates unknown mechanism.
Paper: Dendritic structural plasticity and neuropsychiatric disease. Marc P. Forrest, et al. Nat Rev Neurosci. 2018 Mar 16;19(4):215-234. PMC6442683, Figure 4|
Pathway figure: Dendritic structural plasticity and neuropsychiatric disease
